Relations between molecules in a Homo sapiens pathway from NCI Pathway Interaction Database (part 3 of 4).
The pairs below are inferred automatically from reactions and complexes. Any citations are for those, not for the pair itself.

- PIK3R1 changes the state of ABI1 [PMID 1372019, 1374684, 1381348, 1652056, 2466336, 2833705 and 169 more]; ABI2, WASF1 [PMID 1372019, 1374684, 1381348, 1652056, 2466336, 2833705 and 157 more]; ADAP1 [PMID 1652056, 7982920, 8052307, 8744948, 9029085, 9307042 and 26 more]; AKT1 [PMID 1372019, 1374684, 1381348, 1652056, 2466336, 2833705 and 1447 more]; AKT2 [PMID 1372019, 1374684, 1381348, 1652056, 2466336, 2833705 and 157 more]; AKT3 [PMID 1372019, 1374684, 1381348, 1652056, 2466336, 2833705 and 150 more]; APC, ARHGEF4 [PMID 1652056, 7982920, 8052307, 8744948, 9029085, 9307042 and 26 more]; ARAP3 [PMID 1652056, 7982920, 8052307, 8744948, 9029085, 9307042 and 26 more]; ARF6 [PMID 1652056, 7982920, 8052307, 8744948, 9029085, 9307042 and 40 more]; BRK1, CYFIP2, NCKAP1, WASF2 [PMID 1372019, 1374684, 1381348, 1652056, 2466336, 2833705 and 165 more]; BTK [PMID 1372019, 1374684, 1381348, 1652056, 2466336, 2833705 and 169 more]; CYTH1 [PMID 1652056, 7982920, 8052307, 8744948, 9029085, 9072969 and 27 more]; CYTH2 [PMID 1652056, 7982920, 8052307, 8744948, 9029085, 9072969 and 29 more]; CYTH3 [PMID 1652056, 7982920, 8052307, 8744948, 9029085, 9072969 and 30 more]; DOK1 [PMID 1652056, 7982920, 8052307, 8744948, 9029085, 9307042 and 27 more]; EPS8 [PMID 1652056, 7982920, 8052307, 8744948, 9029085, 9307042 and 31 more]; GAB1 [PMID 1372019, 1374684, 1381348, 1652056, 2466336, 2833705 and 153 more]; GSN, PIK3CA [PMID 1652056, 7982920, 8052307, 8744948, 9029085, 9307042 and 25 more]; HRAS [PMID 1549362, 1652056, 2116237, 2121370, 2833817, 7637787 and 57 more]; ITK [PMID 1372019, 1374684, 1381348, 1652056, 2466336, 2833705 and 153 more]; MTOR [PMID 1652056, 7982920, 8052307, 8744948, 9029085, 9307042 and 29 more]; PDPK1 [PMID 1372019, 1374684, 1381348, 1652056, 2466336, 2833705 and 153 more]; RAC1 [PMID 1372019, 1374684, 1381348, 1652056, 2466336, 2833705 and 351 more]; SGK1 [PMID 1652056, 7982920, 8052307, 8744948, 9029085, 9307042 and 27 more]; SOS1 [PMID 1372019, 1374684, 1381348, 1652056, 2466336, 2833705 and 173 more]; VAV2 [PMID 1372019, 1374684, 1381348, 1652056, 2466336, 2833705 and 162 more].
- Each of PLCB1, PLCB2, PLCB3 changes the state of ARFGAP1 [PMID 1319997, 1708307, 2558572, 3144974, 8125934, 8316840 and 21 more]; CALM1, CALM2, CALM3 [PMID 1319997, 1708307, 2558572, 3144974, 8125934, 8316840 and 23 more]; CHN2 [PMID 1319997, 1708307, 2558572, 3144974, 8125934, 8316840 and 21 more]; HRAS [PMID 1319997, 1379346, 1708307, 2558572, 3144974, 7637786 and 51 more]; KRAS [PMID 1319997, 1708307, 2558572, 3144974, 8125934, 8316840 and 23 more]; NFATC2 [PMID 1319997, 1708307, 2558572, 3144974, 8125934, 8316840 and 21 more]; NRAS [PMID 1319997, 1379346, 1708307, 2558572, 3144974, 8125934 and 31 more]; PRKCA [PMID 1319997, 1333955, 1374290, 1376928, 1599430, 1644792 and 68 more]; PRKCB [PMID 1319997, 1333955, 1374290, 1376928, 1599430, 1644792 and 60 more]; PRKCD [PMID 1319997, 1333955, 1374290, 1376928, 1599430, 1644792 and 69 more]; PRKCE [PMID 1319997, 1333955, 1374290, 1376928, 1599430, 1644792 and 60 more]; PRKCG [PMID 1319997, 1333955, 1374290, 1376928, 1599430, 1644792 and 51 more]; PRKCH [PMID 1319997, 1333955, 1374290, 1376928, 1599430, 1644792 and 48 more]; PRKCQ [PMID 1319997, 1333955, 1374290, 1376928, 1599430, 1644792 and 62 more]; PRRT2 [PMID 1319997, 1708307, 2558572, 3144974, 8125934, 8316840 and 22 more]; RASGRP1 [PMID 1319997, 1333955, 1374290, 1376928, 1599430, 1644792 and 63 more]; RASGRP2 [PMID 1319997, 1333955, 1374290, 1376928, 1599430, 1644792 and 57 more]; RRAS [PMID 1319997, 1708307, 2558572, 3144974, 8125934, 8316840 and 29 more]; TRPC3 [PMID 1319997, 1333955, 1374290, 1376928, 1599430, 1644792 and 58 more].
- PLCG1 changes the state of ARFGAP1 [PMID 1319997, 1708307, 2558572, 3144974, 8125934, 8316840 and 23 more]; CALM1, CALM2, CALM3 [PMID 1319997, 1708307, 2558572, 3144974, 8125934, 8316840 and 25 more]; CHN2 [PMID 1319997, 1708307, 2558572, 3144974, 8125934, 8316840 and 23 more]; HRAS [PMID 1319997, 1379346, 1708307, 2558572, 3144974, 7637786 and 53 more]; KRAS [PMID 1319997, 1708307, 2558572, 3144974, 8125934, 8316840 and 25 more]; NFATC2 [PMID 1319997, 1708307, 2558572, 3144974, 8125934, 8316840 and 23 more]; NRAS [PMID 1319997, 1379346, 1708307, 2558572, 3144974, 8125934 and 33 more]; PRKCA [PMID 1319997, 1333955, 1644792, 1708307, 2550068, 2558572 and 62 more]; PRKCB [PMID 1319997, 1333955, 1644792, 1708307, 2550068, 2558572 and 54 more]; PRKCD [PMID 1319997, 1333955, 1644792, 1708307, 2550068, 2558572 and 63 more]; PRKCE [PMID 1319997, 1333955, 1644792, 1708307, 2550068, 2558572 and 54 more]; PRKCG [PMID 1319997, 1333955, 1644792, 1708307, 2550068, 2558572 and 45 more]; PRKCH [PMID 1319997, 1333955, 1644792, 1708307, 2550068, 2558572 and 42 more]; PRKCQ [PMID 1319997, 1333955, 1644792, 1708307, 2550068, 2558572 and 56 more]; PRRT2 [PMID 1319997, 1708307, 2558572, 3144974, 8125934, 8316840 and 24 more]; RASGRP1 [PMID 1319997, 1333955, 1644792, 1708307, 2550068, 2558572 and 57 more]; RASGRP2 [PMID 1319997, 1333955, 1644792, 1708307, 2550068, 2558572 and 51 more]; RRAS [PMID 1319997, 1708307, 2558572, 3144974, 8125934, 8316840 and 31 more]; TRPC3 [PMID 1319997, 1333955, 1644792, 1708307, 2550068, 2558572 and 52 more].
- PLCG2 changes the state of ARFGAP1 [PMID 1319997, 1708307, 2558572, 3144974, 8125934, 8316840 and 21 more]; CALM1, CALM2, CALM3 [PMID 1319997, 1708307, 2558572, 3144974, 8125934, 8316840 and 23 more]; CHN2 [PMID 1319997, 1708307, 2558572, 3144974, 8125934, 8316840 and 21 more]; HRAS [PMID 1319997, 1379346, 1708307, 2558572, 3144974, 7637786 and 51 more]; KRAS [PMID 1319997, 1708307, 2558572, 3144974, 8125934, 8316840 and 23 more]; NFATC2 [PMID 1319997, 1708307, 2558572, 3144974, 8125934, 8316840 and 21 more]; NRAS [PMID 1319997, 1379346, 1708307, 2558572, 3144974, 8125934 and 31 more]; PRKCA [PMID 1319997, 1333955, 1334462, 1374290, 1376928, 1599430 and 71 more]; PRKCB [PMID 1319997, 1333955, 1334462, 1374290, 1376928, 1599430 and 63 more]; PRKCD [PMID 1319997, 1333955, 1334462, 1374290, 1376928, 1599430 and 72 more]; PRKCE [PMID 1319997, 1333955, 1334462, 1374290, 1376928, 1599430 and 63 more]; PRKCG [PMID 1319997, 1333955, 1374290, 1376928, 1599430, 1644792 and 51 more]; PRKCH [PMID 1319997, 1333955, 1374290, 1376928, 1599430, 1644792 and 48 more]; PRKCQ [PMID 1319997, 1333955, 1334462, 1374290, 1376928, 1599430 and 65 more]; PRRT2 [PMID 1319997, 1708307, 2558572, 3144974, 8125934, 8316840 and 22 more]; RASGRP1 [PMID 1319997, 1333955, 1334462, 1374290, 1376928, 1599430 and 66 more]; RASGRP2 [PMID 1319997, 1333955, 1334462, 1374290, 1376928, 1599430 and 60 more]; RRAS [PMID 1319997, 1708307, 2558572, 3144974, 8125934, 8316840 and 29 more]; TRPC3 [PMID 1319997, 1333955, 1334462, 1374290, 1376928, 1599430 and 61 more].
- PRKACA changes the state of CTNNA1 [PMID 10376602, 10376603, 10908731, 11029009, 11029403, 11044445 and 14 more]; CTNNB1 [PMID 9065402, 10376602, 10376603, 10908731, 11029009, 11029403 and 185 more]; PRKG1 [PMID 10376602, 10376603, 10908731, 11029009, 11029403, 11044445 and 14 more].
- PTPN11 changes the state of ABI1 [PMID 1374684, 1381348, 1652056, 2466336, 2833705, 7543144 and 163 more]; ABI2, WASF1 [PMID 1374684, 1381348, 1652056, 2466336, 2833705, 7543144 and 151 more]; ADAP1 [PMID 1652056, 7982920, 8052307, 9029085, 9307042, 9593664 and 24 more]; AKT1 [PMID 1374684, 1381348, 1652056, 2466336, 2833705, 7543144 and 193 more]; AKT2 [PMID 1374684, 1381348, 1652056, 2466336, 2833705, 7543144 and 149 more]; AKT3 [PMID 1374684, 1381348, 1652056, 2466336, 2833705, 7543144 and 144 more]; APC, ARHGEF4 [PMID 1652056, 7982920, 8052307, 9029085, 9307042, 9593664 and 24 more]; ARAP3 [PMID 1652056, 7982920, 8052307, 9029085, 9307042, 9593664 and 24 more]; ARF6 [PMID 1652056, 7982920, 8052307, 9029085, 9307042, 9593664 and 27 more]; BRK1, CYFIP2, NCKAP1, WASF2 [PMID 1374684, 1381348, 1652056, 2466336, 2833705, 7543144 and 159 more]; BTK [PMID 1374684, 1381348, 1652056, 2466336, 2833705, 7543144 and 159 more]; CTNNA1, CTNNB1 [PMID 10376602, 10376603, 10908731, 11029009, 11029403, 11044445 and 14 more]; CYTH1 [PMID 1652056, 7982920, 8052307, 9029085, 9072969, 9307042 and 25 more]; CYTH2 [PMID 1652056, 7982920, 8052307, 9029085, 9072969, 9307042 and 27 more]; CYTH3 [PMID 1652056, 7982920, 8052307, 9029085, 9072969, 9307042 and 28 more]; DOK1 [PMID 1652056, 7982920, 8052307, 9029085, 9307042, 9593664 and 25 more]; EPS8 [PMID 1652056, 7982920, 8052307, 9029085, 9307042, 9593664 and 29 more]; GAB1 [PMID 1374684, 1381348, 1652056, 2466336, 2833705, 7543144 and 152 more]; GSN [PMID 1652056, 7982920, 8052307, 8744948, 9029085, 9307042 and 24 more]; HRAS [PMID 1371879, 1377053, 1549362, 1569084, 1604323, 1652056 and 177 more]; ITK [PMID 1374684, 1381348, 1652056, 2466336, 2833705, 7543144 and 147 more]; MTOR [PMID 1652056, 7982920, 8052307, 9029085, 9307042, 9593664 and 27 more]; PDPK1 [PMID 1374684, 1381348, 1652056, 2466336, 2833705, 7543144 and 146 more]; PIK3CA [PMID 1652056, 7982920, 8052307, 9029085, 9307042, 9593664 and 25 more]; PRKG1 [PMID 10376602, 10376603, 10908731, 11029009, 11029403, 11044445 and 14 more]; RAC1 [PMID 1374684, 1381348, 1652056, 2466336, 2833705, 7543144 and 194 more]; SGK1 [PMID 1652056, 7982920, 8052307, 9029085, 9307042, 9593664 and 25 more]; SOS1 [PMID 1374684, 1381348, 1652056, 2466336, 2833705, 7543144 and 171 more]; VAV2 [PMID 1374684, 1381348, 1652056, 2466336, 2833705, 7543144 and 155 more].
- RHOA changes the state of ROCK2 [PMID 8641286, 9482732, 10364236, 14528298, 16601072, 17446864 and 3 more].
- ROCK2 changes the state of MSN [PMID 1643657, 8858161, 9265657, 9456324, 16601072, 18941185].
- SHC1 changes the state of ABI1 [PMID 1374684, 1381348, 1652056, 2466336, 2833705, 7543144 and 163 more]; ABI2, WASF1 [PMID 1374684, 1381348, 1652056, 2466336, 2833705, 7543144 and 151 more]; ADAP1 [PMID 1652056, 7982920, 8052307, 9029085, 9307042, 9593664 and 24 more]; AKT1 [PMID 1374684, 1381348, 1652056, 2466336, 2833705, 7543144 and 184 more]; AKT2 [PMID 1374684, 1381348, 1652056, 2466336, 2833705, 7543144 and 149 more]; AKT3 [PMID 1374684, 1381348, 1652056, 2466336, 2833705, 7543144 and 144 more]; APC, ARHGEF4 [PMID 1652056, 7982920, 8052307, 9029085, 9307042, 9593664 and 24 more]; ARAP3 [PMID 1652056, 7982920, 8052307, 9029085, 9307042, 9593664 and 24 more]; ARF6 [PMID 1652056, 7982920, 8052307, 9029085, 9307042, 9593664 and 27 more]; BRK1, CYFIP2, NCKAP1, WASF2 [PMID 1374684, 1381348, 1652056, 2466336, 2833705, 7543144 and 159 more]; BTK [PMID 1374684, 1381348, 1652056, 2466336, 2833705, 7518558 and 157 more]; CYTH1 [PMID 1652056, 7982920, 8052307, 9029085, 9072969, 9307042 and 25 more]; CYTH2 [PMID 1652056, 7982920, 8052307, 9029085, 9072969, 9307042 and 27 more]; CYTH3 [PMID 1652056, 7982920, 8052307, 9029085, 9072969, 9307042 and 28 more]; DOK1 [PMID 1652056, 7982920, 8052307, 9029085, 9307042, 9593664 and 26 more]; EPS8 [PMID 1652056, 7982920, 8052307, 9029085, 9307042, 9593664 and 29 more]; GAB1 [PMID 1374684, 1381348, 1652056, 2466336, 2833705, 7543144 and 147 more]; GSN [PMID 1652056, 7982920, 8052307, 8744948, 9029085, 9307042 and 24 more]; HRAS [PMID 1371879, 1377053, 1379346, 1460037, 1532814, 1549362 and 245 more]; IGF1, IGF1R [PMID 10749889, 14764897]; ITK [PMID 1652056, 7518558, 7982920, 8052307, 8629002, 8630736 and 29 more]; MTOR [PMID 1614535, 1652056, 7982920, 8052307, 9029085, 9307042 and 30 more]; PDPK1 [PMID 1374684, 1381348, 1652056, 2466336, 2833705, 7543144 and 146 more]; PIK3CA [PMID 1375946, 1381348, 1652056, 1718989, 7499247, 7508938 and 67 more]; RAC1 [PMID 1374684, 1381348, 1652056, 2466336, 2833705, 7543144 and 210 more]; SGK1 [PMID 1652056, 7982920, 8052307, 9029085, 9307042, 9593664 and 25 more]; SOS1 [PMID 1374684, 1381348, 1652056, 2466336, 2833705, 7543144 and 155 more]; VAV2 [PMID 1374684, 1381348, 1652056, 2466336, 2833705, 7543144 and 145 more].
- SOS1 changes the state of ABI1, BRK1, CYFIP2, NCKAP1, WASF2 [PMID 1374684, 1381348, 1652056, 2466336, 2833705, 7543144 and 159 more]; ABI2, WASF1 [PMID 1374684, 1381348, 1652056, 2466336, 2833705, 7543144 and 151 more]; ADAP1 [PMID 1652056, 7982920, 8052307, 9029085, 9307042, 9593664 and 24 more]; AKT1 [PMID 1374684, 1381348, 1652056, 2466336, 2833705, 7543144 and 193 more]; AKT2 [PMID 1374684, 1381348, 1652056, 2466336, 2833705, 7543144 and 149 more]; AKT3 [PMID 1374684, 1381348, 1652056, 2466336, 2833705, 7543144 and 144 more]; APC, ARHGEF4 [PMID 1652056, 7982920, 8052307, 9029085, 9307042, 9593664 and 24 more]; ARAP3 [PMID 1652056, 7982920, 8052307, 9029085, 9307042, 9593664 and 24 more]; ARF6 [PMID 1652056, 7982920, 8052307, 9029085, 9307042, 9593664 and 27 more]; BTK [PMID 1374684, 1381348, 1652056, 2466336, 2833705, 7518558 and 152 more]; CYTH1 [PMID 1652056, 7982920, 8052307, 9029085, 9072969, 9307042 and 25 more]; CYTH2 [PMID 1652056, 7982920, 8052307, 9029085, 9072969, 9307042 and 27 more]; CYTH3 [PMID 1652056, 7982920, 8052307, 9029085, 9072969, 9307042 and 28 more]; DOK1 [PMID 1652056, 7982920, 8052307, 9029085, 9307042, 9593664 and 26 more]; GAB1 [PMID 1374684, 1381348, 1652056, 2466336, 2833705, 7543144 and 147 more]; GSN [PMID 1652056, 7982920, 8052307, 8744948, 9029085, 9307042 and 24 more]; HRAS [PMID 1371879, 1377053, 1379346, 1460037, 1532814, 1549362 and 261 more]; ITK [PMID 1652056, 7518558, 7982920, 8052307, 8629002, 8630736 and 29 more]; MTOR [PMID 1614535, 1652056, 7982920, 8052307, 9029085, 9307042 and 30 more]; PDPK1 [PMID 1374684, 1381348, 1652056, 2466336, 2833705, 7543144 and 146 more]; PIK3CA [PMID 1375946, 1381348, 1652056, 1718989, 7499247, 7513258 and 55 more]; RAC1 [PMID 1374684, 1381348, 1652056, 2466336, 2833705, 7479768 and 369 more]; SGK1 [PMID 1652056, 7982920, 8052307, 9029085, 9307042, 9593664 and 25 more]; VAV2 [PMID 1374684, 1381348, 1652056, 2466336, 2833705, 7543144 and 145 more].
- SRC changes the state of ABI1 [PMID 1374684, 1381348, 1652056, 2466336, 2833705, 7543144 and 163 more]; ABI2 [PMID 1374684, 1381348, 1652056, 2466336, 2833705, 7543144 and 151 more]; ADAP1 [PMID 1652056, 7982920, 8052307, 9029085, 9307042, 9593664 and 24 more]; AKT1 [PMID 1374684, 1381348, 1652056, 2466336, 2833705, 7543144 and 192 more]; AKT2 [PMID 1374684, 1381348, 1652056, 2466336, 2833705, 7543144 and 152 more]; AKT3 [PMID 1374684, 1381348, 1652056, 2466336, 2833705, 7543144 and 147 more]; APC [PMID 1652056, 7982920, 8052307, 9029085, 9307042, 9593664 and 24 more]; ARAP3 [PMID 1652056, 7982920, 8052307, 9029085, 9307042, 9593664 and 24 more]; ARF6 [PMID 1652056, 7982920, 8052307, 9029085, 9307042, 9417041 and 39 more]; ARFGAP1 [PMID 1708307, 8125934, 8316840, 8903320, 9115251, 9388229 and 14 more]; ARHGEF4 [PMID 1652056, 7982920, 8052307, 9029085, 9307042, 9593664 and 25 more]; BRK1, CYFIP2, NCKAP1, WASF2 [PMID 1374684, 1381348, 1652056, 2466336, 2833705, 7543144 and 159 more]; BTK [PMID 1374684, 1381348, 1652056, 2466336, 2833705, 7543144 and 159 more]; CALM1, CALM2, CALM3 [PMID 1708307, 8125934, 8316840, 8639568, 8903320, 9115251 and 21 more]; CHN2 [PMID 1708307, 8125934, 8316840, 8903320, 9115251, 9398617 and 15 more]; CYTH1 [PMID 1652056, 7982920, 8052307, 9029085, 9072969, 9307042 and 25 more]; CYTH2 [PMID 1652056, 7982920, 8052307, 9029085, 9072969, 9307042 and 27 more]; CYTH3 [PMID 1652056, 7982920, 8052307, 9029085, 9072969, 9307042 and 28 more]; DOK1 [PMID 1652056, 7982920, 8052307, 9029085, 9307042, 9593664 and 47 more]; EPS8 [PMID 1652056, 7982920, 8052307, 9029085, 9307042, 9593664 and 52 more]; GAB1 [PMID 1374684, 1381348, 1652056, 2466336, 2833705, 7543144 and 202 more]; GSN [PMID 1652056, 7982920, 8052307, 8744948, 9029085, 9307042 and 27 more]; HRAS [PMID 1379346, 1549362, 1604323, 1652056, 1708307, 2116237 and 169 more]; IGF1, IGF1R [PMID 10749889, 14764897]; ITK [PMID 1374684, 1381348, 1652056, 2466336, 2833705, 7543144 and 147 more]; KRAS [PMID 1604323, 1708307, 7542586, 7898932, 8125934, 8223433 and 82 more]; MMP2, MMP9 [PMID 12421825]; MTOR [PMID 1652056, 7982920, 8052307, 9029085, 9307042, 9593664 and 27 more]; NFATC2 [PMID 1708307, 8125934, 8316840, 8903320, 9115251, 9398617 and 14 more]; NRAS [PMID 1379346, 1604323, 1708307, 7542586, 7898932, 8125934 and 87 more].
- SRC changes the state of PDPK1 [PMID 1374684, 1381348, 1652056, 2466336, 2833705, 7543144 and 154 more]; PIK3CA [PMID 1652056, 7982920, 8052307, 9029085, 9307042, 9593664 and 35 more]; PRKCA [PMID 1334462, 1708307, 2196173, 8125934, 8316840, 8319594 and 26 more]; PRKCB [PMID 1334462, 1708307, 2196173, 8125934, 8316840, 8319594 and 20 more]; PRKCD [PMID 1334462, 1708307, 2196173, 7499357, 7935392, 8125934 and 103 more]; PRKCE [PMID 1334462, 1708307, 2196173, 7737351, 8125934, 8316840 and 25 more]; PRKCG [PMID 1708307, 8125934, 8316840, 8319594, 8903320, 9115251 and 16 more]; PRKCH [PMID 1708307, 8125934, 8316840, 8319594, 8903320, 9115251 and 14 more]; PRKCQ [PMID 1334462, 1708307, 2196173, 3919143, 8125934, 8316840 and 27 more]; PRRT2 [PMID 1708307, 8125934, 8316840, 8903320, 9115251, 9398617 and 15 more]; RAC1 [PMID 1374684, 1381348, 1652056, 2466336, 2833705, 7479768 and 323 more]; RASGRP1 [PMID 1334462, 1708307, 2196173, 8125934, 8316840, 8903320 and 21 more]; RASGRP2 [PMID 1334462, 1708307, 2196173, 8125934, 8316840, 8903320 and 21 more]; RRAS [PMID 1708307, 7997267, 8125934, 8316840, 8903320, 9032297 and 29 more]; SGK1 [PMID 1652056, 7982920, 8052307, 9029085, 9307042, 9593664 and 25 more]; SOS1 [PMID 1374684, 1381348, 1652056, 2466336, 2833705, 7543144 and 167 more]; TRPC3 [PMID 1334462, 1708307, 2196173, 8125934, 8316840, 8903320 and 19 more]; VAV2 [PMID 1374684, 1381348, 1652056, 2466336, 2833705, 7543144 and 164 more]; WASF1 [PMID 1374684, 1381348, 1652056, 2466336, 2833705, 7543144 and 152 more].
- STRN changes the state of AKT1 [PMID 1374684, 1381348, 2466336, 2833705, 7543144, 7624799 and 122 more].
- SYK changes the state of ARFGAP1 [PMID 1319997, 1708307, 2558572, 3144974, 8125934, 8316840 and 21 more]; CALM1, CALM2, CALM3 [PMID 1319997, 1708307, 2558572, 3144974, 8125934, 8316840 and 23 more]; CHN2 [PMID 1319997, 1708307, 2558572, 3144974, 8125934, 8316840 and 21 more]; HRAS [PMID 1319997, 1379346, 1708307, 2558572, 3144974, 7637786 and 51 more]; KRAS [PMID 1319997, 1708307, 2558572, 3144974, 8125934, 8316840 and 27 more]; NFATC2 [PMID 1319997, 1708307, 2558572, 3144974, 8125934, 8316840 and 21 more]; NRAS [PMID 1319997, 1379346, 1708307, 2558572, 3144974, 8125934 and 31 more]; PRKCA [PMID 1319997, 1374290, 1376928, 1599430, 1705565, 1708307 and 48 more]; PRKCB [PMID 1319997, 1374290, 1376928, 1599430, 1705565, 1708307 and 39 more]; PRKCD [PMID 1319997, 1374290, 1376928, 1599430, 1705565, 1708307 and 38 more]; PRKCE [PMID 1319997, 1374290, 1376928, 1599430, 1705565, 1708307 and 38 more]; PRKCG [PMID 1319997, 1374290, 1376928, 1599430, 1705565, 1708307 and 35 more]; PRKCH [PMID 1319997, 1374290, 1376928, 1599430, 1705565, 1708307 and 32 more]; PRKCQ [PMID 1319997, 1374290, 1376928, 1599430, 1705565, 1708307 and 38 more]; PRRT2 [PMID 1319997, 1708307, 2558572, 3144974, 8125934, 8316840 and 22 more]; RASGRP1 [PMID 1319997, 1374290, 1376928, 1599430, 1705565, 1708307 and 40 more]; RASGRP2 [PMID 1319997, 1374290, 1376928, 1599430, 1705565, 1708307 and 34 more]; RRAS [PMID 1319997, 1708307, 2558572, 3144974, 8125934, 8316840 and 29 more]; TRPC3 [PMID 1319997, 1374290, 1376928, 1599430, 1705565, 1708307 and 36 more].
- VAV1 changes the state of ABI1 [PMID 1372019, 1374684, 1381348, 1652056, 2466336, 2833705 and 168 more]; ABI2, WASF1 [PMID 1372019, 1374684, 1381348, 1652056, 2466336, 2833705 and 156 more]; ADAP1 [PMID 1652056, 7982920, 8052307, 9029085, 9307042, 9593664 and 24 more]; AKT1 [PMID 1372019, 1374684, 1381348, 1652056, 2466336, 2833705 and 188 more]; AKT2 [PMID 1372019, 1374684, 1381348, 1652056, 2466336, 2833705 and 154 more]; AKT3 [PMID 1372019, 1374684, 1381348, 1652056, 2466336, 2833705 and 149 more]; APC, ARHGEF4 [PMID 1652056, 7982920, 8052307, 9029085, 9307042, 9593664 and 24 more]; ARAP3 [PMID 1652056, 7982920, 8052307, 9029085, 9307042, 9593664 and 24 more]; ARF6 [PMID 1652056, 7982920, 8052307, 9029085, 9307042, 9593664 and 27 more]; ARFGAP1 [PMID 1708307, 8125934, 8316840, 8903320, 9115251, 9388229 and 14 more]; BRK1, CYFIP2, NCKAP1, WASF2 [PMID 1372019, 1374684, 1381348, 1652056, 2466336, 2833705 and 164 more]; BTK [PMID 1372019, 1374684, 1381348, 1652056, 2466336, 2833705 and 161 more]; CALM1, CALM2, CALM3 [PMID 1708307, 8125934, 8316840, 8903320, 9115251, 9398617 and 16 more]; CHN2 [PMID 1708307, 8125934, 8316840, 8903320, 9115251, 9398617 and 14 more]; CYTH1 [PMID 1652056, 7982920, 8052307, 9029085, 9072969, 9307042 and 25 more]; CYTH2 [PMID 1652056, 7982920, 8052307, 9029085, 9072969, 9307042 and 27 more]; CYTH3 [PMID 1652056, 7982920, 8052307, 9029085, 9072969, 9307042 and 28 more]; DOK1 [PMID 1652056, 7982920, 8052307, 9029085, 9307042, 9593664 and 25 more]; EPS8 [PMID 1652056, 7982920, 8052307, 9029085, 9307042, 9593664 and 29 more]; GAB1 [PMID 1372019, 1374684, 1381348, 1652056, 2466336, 2833705 and 152 more]; GSN [PMID 1652056, 7982920, 8052307, 8744948, 9029085, 9307042 and 24 more]; HRAS [PMID 1371879, 1377053, 1379346, 1549362, 1569084, 1652056 and 202 more]; ITK [PMID 1652056, 7518558, 7982920, 8052307, 8629002, 8630736 and 29 more]; KRAS [PMID 1371879, 1377053, 1569084, 1708307, 1721591, 1898771 and 117 more]; MTOR [PMID 1652056, 7982920, 8052307, 9029085, 9307042, 9593664 and 27 more]; NFATC2 [PMID 1708307, 8125934, 8316840, 8903320, 9115251, 9398617 and 14 more]; NRAS [PMID 1371879, 1377053, 1379346, 1569084, 1708307, 1721591 and 125 more]; PDPK1 [PMID 1372019, 1374684, 1381348, 1652056, 2466336, 2833705 and 151 more]; PIK3CA [PMID 1375946, 1381348, 1652056, 1718989, 7499247, 7513258 and 55 more]; PRKCA [PMID 1374290, 1376928, 1599430, 1705565, 1708307, 2011584 and 47 more].
- VAV1 changes the state of PRKCB [PMID 1374290, 1376928, 1599430, 1705565, 1708307, 2011584 and 38 more]; PRKCD [PMID 1374290, 1376928, 1599430, 1705565, 1708307, 2011584 and 47 more]; PRKCE [PMID 1374290, 1376928, 1599430, 1705565, 1708307, 2011584 and 38 more]; PRKCG [PMID 1374290, 1376928, 1599430, 1705565, 1708307, 2011584 and 28 more]; PRKCH [PMID 1374290, 1376928, 1599430, 1705565, 1708307, 2011584 and 25 more]; PRKCQ [PMID 1374290, 1376928, 1599430, 1705565, 1708307, 2011584 and 40 more]; PRRT2 [PMID 1708307, 8125934, 8316840, 8903320, 9115251, 9398617 and 15 more]; RAC1 [PMID 1372019, 1374684, 1381348, 1652056, 2466336, 2833705 and 385 more]; RASGRP1 [PMID 1374290, 1376928, 1599430, 1705565, 1708307, 2011584 and 41 more]; RASGRP2 [PMID 1374290, 1376928, 1599430, 1705565, 1708307, 2011584 and 35 more]; RRAS [PMID 1708307, 8125934, 8316840, 8903320, 9115251, 9228027 and 22 more]; SGK1 [PMID 1652056, 7982920, 8052307, 9029085, 9307042, 9593664 and 25 more]; SOS1 [PMID 1372019, 1374684, 1381348, 1652056, 2466336, 2833705 and 158 more]; TRPC3 [PMID 1374290, 1376928, 1599430, 1705565, 1708307, 2011584 and 36 more]; VAV2 [PMID 1372019, 1374684, 1381348, 1652056, 2466336, 2833705 and 152 more].
- YES1 changes the state of ARFGAP1 [PMID 1708307, 8125934, 8316840, 8903320, 9115251, 9388229 and 14 more]; CALM1, CALM2, CALM3 [PMID 1708307, 8125934, 8316840, 8903320, 9115251, 9398617 and 16 more]; CHN2 [PMID 1708307, 8125934, 8316840, 8903320, 9115251, 9398617 and 14 more]; HRAS [PMID 1379346, 1708307, 7637786, 7684828, 7828890, 8125934 and 44 more]; KRAS [PMID 1708307, 8125934, 8316840, 8903320, 9115251, 9398617 and 18 more]; NFATC2 [PMID 1708307, 8125934, 8316840, 8903320, 9115251, 9398617 and 14 more]; NRAS [PMID 1379346, 1708307, 8125934, 8316840, 8903320, 9115251 and 24 more]; PRKCA [PMID 1334462, 1708307, 2196173, 8125934, 8316840, 8319594 and 26 more]; PRKCB [PMID 1334462, 1708307, 2196173, 8125934, 8316840, 8319594 and 20 more]; PRKCD [PMID 1334462, 1708307, 2196173, 7499357, 7935392, 8125934 and 35 more]; PRKCE [PMID 1334462, 1708307, 2196173, 7737351, 8125934, 8316840 and 25 more]; PRKCG [PMID 1708307, 8125934, 8316840, 8319594, 8903320, 9115251 and 16 more]; PRKCH [PMID 1708307, 8125934, 8316840, 8319594, 8903320, 9115251 and 14 more]; PRKCQ [PMID 1334462, 1708307, 2196173, 3919143, 8125934, 8316840 and 27 more]; PRRT2 [PMID 1708307, 8125934, 8316840, 8903320, 9115251, 9398617 and 15 more]; RASGRP1 [PMID 1334462, 1708307, 2196173, 8125934, 8316840, 8903320 and 21 more]; RASGRP2 [PMID 1334462, 1708307, 2196173, 8125934, 8316840, 8903320 and 21 more]; RRAS [PMID 1708307, 7997267, 8125934, 8316840, 8903320, 9032297 and 26 more]; TRPC3 [PMID 1334462, 1708307, 2196173, 8125934, 8316840, 8903320 and 19 more].
- ZAP70 changes the state of ARFGAP1 [PMID 1708307, 8125934, 8316840, 8903320, 9115251, 9388229 and 14 more]; CALM1, CALM2, CALM3 [PMID 1708307, 1883394, 8125934, 8316840, 8903320, 9115251 and 31 more]; CHN2 [PMID 1708307, 8125934, 8316840, 8903320, 9115251, 9398617 and 14 more]; HRAS [PMID 1379346, 1708307, 7637786, 7684828, 7828890, 8125934 and 44 more]; KRAS [PMID 1708307, 8125934, 8316840, 8903320, 9115251, 9398617 and 16 more]; NFATC2 [PMID 1708307, 1883394, 8125934, 8316840, 8903320, 9115251 and 32 more]; NRAS [PMID 1379346, 1708307, 8125934, 8316840, 8903320, 9115251 and 24 more]; PRKCA [PMID 1708307, 1883394, 8125934, 8316840, 8319594, 8486706 and 37 more]; PRKCB [PMID 1708307, 1883394, 8125934, 8316840, 8319594, 8903320 and 33 more]; PRKCD [PMID 1708307, 1883394, 7935392, 8125934, 8316840, 8319594 and 37 more]; PRKCE [PMID 1708307, 7737351, 8125934, 8316840, 8319594, 8486706 and 20 more]; PRKCG [PMID 1708307, 1883394, 8125934, 8316840, 8319594, 8903320 and 31 more]; PRKCH [PMID 1708307, 8125934, 8316840, 8319594, 8903320, 9115251 and 14 more]; PRKCQ [PMID 1708307, 3919143, 8125934, 8316840, 8319594, 8903320 and 20 more]; PRRT2 [PMID 1708307, 1883394, 8125934, 8316840, 8903320, 9115251 and 30 more]; RASGRP1 [PMID 1708307, 8125934, 8316840, 8903320, 9115251, 9398617 and 15 more]; RASGRP2 [PMID 1708307, 1883394, 8125934, 8316840, 8903320, 9115251 and 30 more]; RRAS [PMID 1708307, 8125934, 8316840, 8903320, 9115251, 9228027 and 22 more]; TRPC3 [PMID 1708307, 8125934, 8316840, 8903320, 9115251, 9398617 and 14 more].
- AKT1 controls phosphorylation of NOS3 [PMID 10376602, 10376603, 10671564, 10908731, 11029403, 11044445 and 113 more].
- ESR1 controls phosphorylation of AKT1 [PMID 9094314, 11029403, 11044445, 11438544, 11532940, 12431978 and 9 more]; NOS3 [PMID 10376603, 11029403, 11044445, 11369763, 11981029, 12431978 and 1 more]; SRC [PMID 17405905].
- ESR2 controls phosphorylation of MAPK11 [PMID 8622669, 9790884, 11704645, 14724572, 17535799]; NOS3 [PMID 10376603, 11029403, 11044445, 11369763, 11981029, 12431978 and 1 more].
- Each of GNAI1, GNAI3, GNAO1, GNAZ controls phosphorylation of NOS3 [PMID 10376603, 11029403, 11044445, 11369763, 11981029, 12431978 and 1 more]; SRC [PMID 17158356, 17405905].
- GNAI2 controls phosphorylation of NOS3 [PMID 10376603, 11029403, 11044445, 11369763, 11981029, 12431978 and 1 more]; SRC [PMID 11160627, 11230698, 11709084, 11726541, 17158356, 17349748 and 1 more].
- Each of GNB1, GNG2 controls phosphorylation of NOS3 [PMID 10376603, 11029403, 11044445, 11369763, 11981029, 12431978 and 1 more]; SRC [PMID 7513258, 10397732, 10675331, 11136732, 11257116, 11532961 and 14 more].
- Each of PELP1, STRN controls phosphorylation of AKT1 [PMID 11029403, 11044445, 11438544, 11532940, 12431978, 15569929 and 1 more].
- PIK3CA controls phosphorylation of AKT1 [PMID 8524413, 8617294, 8978681, 9065430, 9108028, 9109420 and 540 more].
- PIK3R1 controls phosphorylation of AKT1 [PMID 8524413, 8617294, 8978681, 9065430, 9108028, 9109420 and 1285 more].
- ROCK2 controls phosphorylation of MSN [PMID 16601072].
- SRC controls phosphorylation of AKT1 [PMID 9094314, 9637919, 10376602, 11029403, 11044445, 11425855 and 9 more].
- ESR1 controls transport of GNB1, GNG2 [PMID 16601072].
- Each of ESR1, GAB1, GNB1, GNG2, GRAP2, GRB2, HRAS, KRAS, LAT, LCK, LCP2, NRAS, PDGFB, PDGFRB, PELP1, PTPN11, SOS1, SRC, VAV1 catalyses a step that precedes the step catalysed by SHC1 [PMID 1652056, 7556092, 7982920, 8052307, 8643691, 9029085 and 34 more].
- Each of PIK3CA, PIK3R1 catalyses a step that precedes the step catalysed by SHC1 [PMID 1652056, 7556092, 7982920, 8052307, 8643691, 8744948 and 36 more].
- L-arginine is consumed under control of GAB1, HSP90AA1, HSP90AB1, NOS2, NOS3, PRKACA, PTPN11 [PMID 10376602, 10376603, 10908731, 11029009, 11029403, 11044445 and 13 more].
- L-arginine is used to produce L-citrulline, nitric oxide [PMID 10376602, 10376603, 10908731, 11029009, 11029403, 11044445 and 13 more].
- Each of BLK, CBL, FGR, FYN, GRAP2, HCK, ITK, KIRREL1, LAT, LCK, LCP2, NPHS1, NPHS2, PDGFB, PDGFRB, SRC, VAV1, YES1, ZAP70 controls production of 1D-myo-inositol 1,4,5-trisphosphate [PMID 1708307, 8125934, 8316840, 8903320, 9115251, 9398617 and 13 more].
- Each of BLNK, BTK, LYN, SYK controls production of 1D-myo-inositol 1,4,5-trisphosphate [PMID 1319997, 1708307, 2558572, 3144974, 8125934, 8316840 and 20 more].
- Each of GAB1, HSP90AB1, PRKACA, PTPN11 controls production of L-citrulline, nitric oxide [PMID 10376602, 10376603, 10908731, 11029009, 11029403, 11044445 and 13 more].
- HSP90AA1 controls production of L-citrulline [PMID 10376602, 10376603, 10908731, 11029009, 11029403, 11044445 and 13 more]; nitric oxide [PMID 7526779, 8782602, 9173876, 10376602, 10376603, 10908731 and 22 more].
- NOS2 controls production of L-citrulline [PMID 10376602, 10376603, 10908731, 11029009, 11029403, 11044445 and 13 more]; nitric oxide [PMID 7526779, 7692964, 8782602, 8910438, 8975779, 9173876 and 89 more].
- NOS3 controls production of L-citrulline [PMID 7545544, 7558036, 10376602, 10376603, 10908731, 11029009 and 15 more]; nitric oxide [PMID 7515611, 7526779, 7545544, 7558036, 8782602, 9173876 and 42 more].


Pathway: Plasma membrane estrogen receptor signaling